cis-L-3-hydroxyproline dehydratase
EC 4.2.1.171
Class: Lyases > Carbon-oxygen lyases > Hydro-lyases
Systematic name: cis-3-hydroxy-L-proline hydro-lyase (1-pyrroline-2-carboxylate-forming)
Also called: cis-L-3-hydroxyproline hydro-lyase; c3LHypD

Reaction:
* cis-3-hydroxy-L-proline = 1-pyrroline-2-carboxylate + H2O

Reactions in KEGG:
* cis-3-Hydroxy-L-proline <=> 1-Pyrroline-2-carboxylate + H2O (R11625)

Substrates:
* cis-3-hydroxy-L-proline

Products:
* 1-pyrroline-2-carboxylate; H2O

Pathways:
* Arginine and proline metabolism (map00330)

Orthologs:
* cis-L-3-hydroxyproline dehydratase (c3lhypd, K21624)
* cis-L-3-hydroxyproline dehydratase (lhpI, K09123)

History:
* EC 4.2.1.171 created 2017

References:
* Zhang X et al. A unique cis-3-hydroxy-l-proline dehydratase in the enolase superfamily. J Am Chem Soc 137:1388-91 (2015) PMID:25608448
